MNXR106423: S-Adenosyl-L-methionine hydrolase

Reaction: S-methyl-5'-thioadenosine + H(+) + L-homoserine = S-adenosyl-L-methionine + H2O
Mass and charge balanced.
Compounds:
- S-methyl-5'-thioadenosine (MNXM1101977; chebi:17509), C11H15N5O3S, charge 0, SMILES CSC[C@H]1O[C@@H](N2C=NC3=C2N=CN=C3N)[C@H](O)[C@@H]1O
- H(+) (MNXM1; mnx:PROTON), H, charge 1, SMILES [H+]
- L-homoserine (MNXM353; chebi:57476), C4H9NO3, charge 0, SMILES [NH3+][C@@H](CCO)C(=O)[O-]
- S-adenosyl-L-methionine (MNXM1363767; chebi:59789), C15H23N6O5S, charge 1, SMILES C[S+](CC[C@H]([NH3+])C(=O)[O-])C[C@H]1O[C@@H](N2C=NC3=C2N=CN=C3N)[C@H](O)[C@@H]1O
- H2O (WATER; mnx:WATER), H2O, charge 0, SMILES [H]O[H]
EC numbers: 3.3.1.2 (Transferred entry: 3.13.2.2)

The same reaction in each source database:
- ModelSEED rxn00125 (S-Adenosyl-L-methionine hydrolase; R00175; S-adenosyl-L-methionine hydrolase; S-adenosylmethionine cleaving enzyme; adenosylmethionine hydrolase; adenosylmethionine lyase; methylmethionine-sulfonium-salt hydrolase): H2O + S-Adenosyl-L-methionine = H+ + 5-Methylthioadenosine + L-Homoserine
